Podxl (MGI:MGI:1351317)
GO-CAM causal activity model. Organism: Mus musculus.

Annotated activities:
- Podxl acts causally upstream of or within leukocyte migration (occurs in bone marrow; results in movement of leukocyte) [mutant phenotype: PMID 15701716]
- Podxl acts causally upstream of or within leukocyte migration (occurs in spleen; results in movement of leukocyte) [mutant phenotype: PMID 15701716]
Other statements:
- Podxl (located in plasma membrane) [direct assay: PMID 10591182]